Curated chemical-gene interactions, Comparative Toxicogenomics Database
Organism: Mus musculus

Interactions in context:
- the compound promotes the reaction [[Dexamethasone co-treated with INS protein co-treated with 1-Methyl-3-isobutylxanthine] results in increased expression of FABP4 mRNA] (PMID 15273253)

Effects on cell and tissue processes:
- the compound promotes the reaction [[Dexamethasone co-treated with INS protein co-treated with 1-Methyl-3-isobutylxanthine] results in increased positive regulation of fat cell differentiation], in 3T3-L1 Cells (PMID 15273253)
- the compound promotes the reaction [[Dexamethasone co-treated with INS protein co-treated with 1-Methyl-3-isobutylxanthine] results in increased positive regulation of lipid storage], in 3T3-L1 Cells (PMID 15273253)

Compound: GW 2331 (MeSH C105715)
